MNXR97803: DTDP nuclear transport

Reaction: dTDP [side 1] = dTDP [side 2]
Mass and charge balanced. Transport between compartments.
Compounds:
- dTDP (MNXM152; chebi:58369), C10H13N2O11P2, charge -3, SMILES CC1=CN([C@H]2C[C@H](O)[C@@H](COP(=O)([O-])OP(=O)([O-])[O-])O2)C(=O)NC1=O

The same reaction in each source database:
- BiGG DTDPtn (DTDP nuclear transport): DTDP C10H13N2O11P2 [nucleus] = DTDP C10H13N2O11P2 [cytosol]
- BiGG EX_dtdp_e (({[(2R,3S,5R)-3-hydroxy-5-(5-methyl-2,4-dioxo-1,2,3,4-tetrahydropyrimidin-1-yl)oxolan-2-yl]methyl phosphonato}oxy)phosphonate exchange): DTDP C10H13N2O11P2 [model boundary] = DTDP C10H13N2O11P2 [extracellular]
- ModelSEED rxn29338 (TRANS-RXNAVI-26378.ce.brachyexp.TDP_TDP): dTDP [outside] = dTDP [inside]
- ModelSEED rxn32756 (TR_met1137_c_v): dTDP [inside] = dTDP [outside]
- ModelSEED rxn32759 (TR_met1137_c_p): dTDP [inside] = dTDP [outside]
- VMH DTDPtn: dTDP [cytosol] => dTDP [nucleus]
